Defective SLC17A8 causes autosomal dominant deafness 25 (DFNA25)

Organism: Homo sapiens
Source: Reactome R-HSA-5619076

Parent pathway: SLC transporter disorders

There are two classes of glutamate transporters; the excitatory amino acid transporters (EAATs) which depend on an electrochemical gradient of Na+ ions and vesicular glutamate transporters (VGLUTs) which are proton-dependent. Together, these transporters uptake and release glutamate to mediate this neurotransmitter's excitatory signal and are part of the glutamate-glutamine cycle. Three members of the SLC17A gene family (7, 6 and 8) encode VGLUTs 1-3 respectively. This uptake is thought to be coupled to the proton electrochemical gradient generated by the vacuolar type H+-ATPase. They are all expressed in the CNS in neuron-rich areas but SLC17A8 (VGLUT3) is also expressed on astrocytes and in the liver and kidney. Defects in SLC17A8 can cause autosomal dominant deafness 25 (DFNA25; MIM:605583), a form of non-syndromic sensorineural hearing loss. The cochlea expresses SLC17A8 and in mice which lack this transporter are congenitally deaf. Hearing loss is due to the lack of glutamate release by inner hair cells therefore a loss of synaptic transmission at the IHC-afferent nerve synapse. Successful restoration of hearing by gene replacement in mice could be a significant advance toward gene therapy of human deafness (Ruel et al. 2008, Akil et al. 2012).
Evidence (PubMed): 18674745, 22841313

Steps:

(1) Defective SLC17A8 does not exchange cytosolic L-Glu for synaptic vesicle H+
There are two classes of glutamate transporters; the excitatory amino acid transporters (EAATs) which depend on an electrochemical gradient of Na+ ions and vesicular glutamate transporters (VGLUTs) which don't. Together, these transporters uptake and release glutamate to mediate this neurotransmitter's excitatory signal and are part of the glutamate-gluatamine cycle. Three members of the SLC17A gene family (7, 6 and 8) encode VGLUTs 1-3 respectively. This uptake is thought to be coupled to the proton electrochemical gradient generated by the vacuolar type H+-ATPase. They are all expressed in the CNS in neuron-rich areas but SLC17A8 (VGLUT3) is also expressed on astrocytes and in the liver and kidney. Defects in SLC17A8 can cause autosomal dominant deafness 25 (DFNA25; MIM:605583), a form of non-syndromic sensorineural hearing loss. The cochlea expresses SLC17A8 and in mice which lack this transporter are congenitally deaf. Hearing loss is due to the lack of glutamate release by inner hair cells therefore a loss of synaptic transmission at the IHC-afferent nerve synapse.
In two unrelated families, a heterozygous missense mutation, c.632C->T (p.A211V), was found to cause DFNA25. The A211 residue is conserved in VGLUT3 across species and in all human subtypes, suggesting an important functional role (Ruel et al. 2008).
Failed reaction: it does not take place, and no products form. Normal inputs: L-Glu [cytosol] + H+ [synaptic vesicle]
Defective catalyst: SLC17A8 A211V [synaptic vesicle membrane], lacking its normal L-glutamate transmembrane transporter activity
Where:
  L-Glu = L-glutamate(1-)
Evidence (PubMed): 18674745

Genes (1): SLC17A8